Teicoplanin biosynthetic gene cluster (DoBISCUIT) (part 2 of 3)

strain DSM 43866 (=NBRC 13999)

- Dpg7 (Teicp_00180, AJ632270 42671-44452, +): putative mannosyltransferase. 2.3 modification addition of sugar moiety; EC 2.4.1.-
  note: ORF3*
  PMID 15113000: Biosynthetic gene cluster of the glycopeptide antibiotic teicoplanin: characterization of two glycosyltransferases and the key acyltransferase. (Chem Biol. , 2004) PMID 27285718: Characterization of the Post-Assembly Line Tailoring Processes in Teicoplanin Biosynthesis. (ACS Chem Biol. , 2016) Curator's comment: [PMID: 15113000](2004) DSM 43866株teicoplanin生合成gene clusterの同定論文。 tei orf3*: Mannossyltransferase 配列解析のみ。dbv clusterのorf20を参考にして機能割り当てをしている。 --- [PMID: 27285718](2016) tei10*, tei3*, tei11*, tei13*, tei30*を不活化したmutantを作製し、その結果から組立てライン後の仕立て過程の反応の順番を提唱している。 Related Reference ACC Q6ZZJ0 NITE Teicp2_00240 PmId PMID 14702401: Organization of the teicoplanin gene cluster in Actinoplanes teichomyceticus. (Microbiology. , 2004) Curator's comment: DSM 43866株でのtei orf3*とAA配列完全一致。 UniProt同一entry. --- ATCC 31121株teicoplanin生合成gene clusterの同定論文。 tcp ORF15: Mannosyltransferase dbv clusterでの提唱に基づき、機能割り当てしている。配列解析のみ。 ACC Q7WZ71 NITE A4092_00260 PmId PMID 12837387: The gene cluster for the biosynthesis of the glycopeptide antibiotic A40926 by nonomuraea species. (Chem Biol. , 2003) Curator's comment: BLAST id62%, AA300-400にかけて大きなgapあり。 Nonomuraea sp. ATCC 39727_dbv20 Putative mannosyltransferase Nonomuraea species ATCC39727由来A40926生合成gene clusterの同定論文。 dbv ORF20: mannosyltransferase 配列解析のみだが、ramoplanin gene clusterのORF19(ram19)、S. coelicolor homologとのalignmentから、protein mannosyltransferases familyに特有のmotifsを同定している。 PmId Curator's comment: Actinoplanes sp. ATCC 33076由来ra
- Teicp_00190 (AJ632270 44746-46692, +): putative ABC transporter ATP-binding/permease protein. 4.3 transport
  note: ORF4*
  PMID 15113000: Biosynthetic gene cluster of the glycopeptide antibiotic teicoplanin: characterization of two glycosyltransferases and the key acyltransferase. (Chem Biol. , 2004) Curator's comment: DSM 43866株teicoplanin生合成gene clusterの同定論文。 tei orf4*: ABC transporter 配列解析のみ。細胞からのteicoplanin排出を担うと考えられている。 Related Reference ACC Q6ZZI9 NITE Teicp2_00250 PmId PMID 11386360: Teicoplanin biosynthesis genes in Actinoplanes teichomyceticus. (Antonie Van Leeuwenhoek. , 2000) PMID 14702401: Organization of the teicoplanin gene cluster in Actinoplanes teichomyceticus. (Microbiology. , 2004) Curator's comment: DSM 43866株でのtei orf4*とAA配列完全一致。 UniProt同一entry. --- ATCC 31121株teicoplanin生合成gene clusterの同定論文。 tcp ORF16: ABC transporter 配列解析のみ。ORF34と共に排出機能に関与するとされている。 ACC Q799B1 NITE Balhi_00060 PmId PMID 17693715: The border sequence of the balhimycin biosynthesis gene cluster from Amycolatopsis balhimycina contains bbr, encoding a StrR-like pathway-specific regulator. (J Mol Microbiol Biotechnol. , 2007) PMID 17823795: The ABC transporter Tba of Amycolatopsis balhimycina is required for efficient export of the glycopeptide antibiotic balhimycin. (Appl Microbiol Biotechnol. , 2007) Curator's comment: BLAST id80% Amycolatopsis balhimycina_abc Putative ABC transporter ATP-binding protein --- [PMID: 17693715](2007) グリコペプチド系抗生物質balhimycinの生合成gene clusterの追加報告。 新たにVanS, VanR, VanY, Bbr, Pdh, Tba, Dahpを同定している。 Tba(651aa) : ABC transporter ATP-binding protein Tbaのpromoter領域にregulator Bbrが結合することが確認され
- oxyA (Teicp_00200, AJ632270 47098-48273, +): cytochrome P450. 3rd cross-linking D-O-E ring; 3.3 modification reduction
  note: ORF5*
  PMID 15113000: Biosynthetic gene cluster of the glycopeptide antibiotic teicoplanin: characterization of two glycosyltransferases and the key acyltransferase. (Chem Biol. , 2004) PMID 26820384: Structure of OxyA tei: completing our picture of the glycopeptide antibiotic producing Cytochrome P450 cascade. (FEBS Lett. , 2016) Curator's comment: [PMID: 15113000](2004) DSM 43866株teicoplanin生合成gene clusterの同定論文。 tei orf5*: P450 monooxygenase 遺伝子破壊実験がなされているbalhimycin生合成genesとの配列比較から、Orfs 5*, 7*, 9* はそれぞれ OxyA, OxyB, OxyC に関連があり、残基2-4, 4-6, 5-7間の架橋を担うと提唱している。 --- [PMID: 26820384](2016) abstract OxyAteiの構造解析。 Related Reference ACC Q6ZZI8 NITE Teicp2_00270 PmId PMID 11386360: Teicoplanin biosynthesis genes in Actinoplanes teichomyceticus. (Antonie Van Leeuwenhoek. , 2000) PMID 14702401: Organization of the teicoplanin gene cluster in Actinoplanes teichomyceticus. (Microbiology. , 2004) PMID 25686610: X-domain of peptide synthetases recruits oxygenases crucial for glycopeptide biosynthesis. (Nature. , 2015) PMID 26549530: Sequential In Vitro Cyclization by Cytochrome P450 Enzymes of Glycopeptide Antibiotic Precursors Bearing the X-Domain from Nonribosomal Peptide Biosynthesis. (Angew Chem Int Ed Engl. , 2015) PMID 27213615: Regulation of the P450 Oxygenation Cascade Involved in Glycopeptide Antibiotic Biosynthesis. (J Am Chem Soc. , 2016) Curator's comment: DSM 43866株でのtei orf5*とAA配列完全一致。 UniProt同一entry. --- [PMID: 11386360, 14702401] ATCC 31121株teicoplanin生合成gene clusterの同定論文。 tcp ORF
- oxyE (Teicp_00210, AJ632270 48296-49450, +): cytochrome P450. 2nd cross-linking F-O-G ring; 3.3 modification reduction
  note: ORF6*
  PMID 15113000: Biosynthetic gene cluster of the glycopeptide antibiotic teicoplanin: characterization of two glycosyltransferases and the key acyltransferase. (Chem Biol. , 2004) PMID 20974107: Structural characterization of CYP165D3, a cytochrome P450 involved in phenolic coupling in teicoplanin biosynthesis. (Arch Biochem Biophys. , 2011) PMID 21445994: Crystal structure of a phenol-coupling P450 monooxygenase involved in teicoplanin biosynthesis. (Proteins. , 2011) Curator's comment: [PMID: 15113000](2004) DSM 43866株teicoplanin生合成gene clusterの同定論文。 tei orf6*: P450 monooxygenase 配列比較においてbalhimycin生合成genesに対応物のないOrf6*は、残基1-3の架橋を触媒する候補である。 --- [PMID: 20974107](2011) DSMZ 43866株を使用しているが、gene nameはATCC 31121株由来のtcpを採用している。 tcp18(内容から判断してtcp18→tcp19の間違い)によってコードされるOxyE (CYP165D3)をクローニング、発現、精製し、基質結合を調査。配列解析、結晶構造解析もしている。OxyBを除くOxy proteinsは、基質ペプチドにPCPとOxyBによる架橋の存在を必要とする。 --- [PMID: 21445994](2011) ATCCから購入したActinoplanes teichomyceticusを使用。 cytochrome P450 monooxygenase Orf6* (CYP165D3)の結晶構造解析。 Related Reference ACC Q6ZZI7 NITE Teicp2_00280 PmId PMID 11386360: Teicoplanin biosynthesis genes in Actinoplanes teichomyceticus. (Antonie Van Leeuwenhoek. , 2000) PMID 14702401: Organization of the teicoplanin gene cluster in Actinoplanes teichomyceticus. (Microbiology. , 2004) PMID 25686610: X-domain of peptide synthetases recruits oxygenases crucial for glycopeptide biosynthesis. (Nature. , 2015) Curator's comment: DSM 43866株でのtei orf6*とAA配列完全一致。 UniProt同一entry. --- [PMID: 11386360, 14702
- oxyB (Teicp_00220, AJ632270 49440-50636, +): cytochrome P450. 1st cross-linking C-O-D ring; 3.3 modification reduction
  note: ORF7*
  PMID 15113000: Biosynthetic gene cluster of the glycopeptide antibiotic teicoplanin: characterization of two glycosyltransferases and the key acyltransferase. (Chem Biol. , 2004) PMID 25358800: Cytochrome P450 OxyBtei catalyzes the first phenolic coupling step in teicoplanin biosynthesis. (Chembiochem. , 2014) Curator's comment: [PMID: 15113000](2004) DSM 43866株teicoplanin生合成gene clusterの同定論文。 tei orf7*: P450 monooxygenase 遺伝子破壊実験がなされているbalhimycin生合成genesとの配列比較から、Orfs 5*, 7*, 9* はそれぞれ OxyA, OxyB, OxyC に関連があり、残基2-4, 4-6, 5-7間の架橋を担うと提唱している。 --- [PMID: 25358800](2014) DSMZ 43866株を使用しているが、gene nameはATCC 31121株由来のtcp20を採用している。 OxyBをコードするtcp20とPCP7 domainをクローニング、発現し、特徴づけをしている。代替ペプチド基質にも寛容なvancomycinのOxyBと違い、teicoplaninタイプのペプチドを強く好む。 Related Reference ACC Q70AY8 NITE Teicp2_00290 PmId PMID 11386360: Teicoplanin biosynthesis genes in Actinoplanes teichomyceticus. (Antonie Van Leeuwenhoek. , 2000) PMID 14702401: Organization of the teicoplanin gene cluster in Actinoplanes teichomyceticus. (Microbiology. , 2004) PMID 25686610: X-domain of peptide synthetases recruits oxygenases crucial for glycopeptide biosynthesis. (Nature. , 2015) PMID 26549530: Sequential In Vitro Cyclization by Cytochrome P450 Enzymes of Glycopeptide Antibiotic Precursors Bearing the X-Domain from Nonribosomal Peptide Biosynthesis. (Angew Chem Int Ed Engl. , 2015) PMID 27213615: Regulation of the P450 Oxygenation Cascade Involved in Glycopeptide Antibiotic Biosynthesis. (J Am Chem Soc. , 2016) Curator's comment: [P
- Teicp_00230 (AJ632270 50931-52406, +): putative halogenase. 3.4 other modification
  note: ORF8*
  PMID 15113000: Biosynthetic gene cluster of the glycopeptide antibiotic teicoplanin: characterization of two glycosyltransferases and the key acyltransferase. (Chem Biol. , 2004) Curator's comment: DSM 43866株teicoplanin生合成gene clusterの同定論文。 tei orf8*: Halogenase 配列解析のみ。teicoplaninにはchlorinateされたAAが、position 2 (3-Cl-Tyr) and 6 (3-Cl-beta-Hty)の2つある。これらを形成するハロゲン化をOrf8*が触媒すると提唱されている。 Related Reference ACC Q70AY7 NITE Teicp2_00300 PmId PMID 11386360: Teicoplanin biosynthesis genes in Actinoplanes teichomyceticus. (Antonie Van Leeuwenhoek. , 2000) PMID 14702401: Organization of the teicoplanin gene cluster in Actinoplanes teichomyceticus. (Microbiology. , 2004) Curator's comment: DoBISCUIT上ではN末位置変更の結果、DSM 43866株でのtei orf8*とAA配列完全一致。 --- ATCC 31121株teicoplanin生合成gene clusterの同定論文。 tcp ORF21: Halogenase 配列解析のみ。teicoplaninはposition 2のTyrと、position 6のBht残基でClを含む。1つのhalogenaseが両残基を修飾すると考えられている。 ACC Q7WZ81 NITE A4092_00160 PmId PMID 12837387: The gene cluster for the biosynthesis of the glycopeptide antibiotic A40926 by nonomuraea species. (Chem Biol. , 2003) Curator's comment: BLAST id85% Nonomuraea sp. ATCC 39727_dbv10 Halogenase Nonomuraea species ATCC39727由来A40926生合成gene clusterの同定論文。 dbv ORF10: halogenase dbv ORFs 8-10を削除したmutantから新規化合物dechloromannosyl-A40926 aglyconeが分離されたので、ORF9の産物がglycosyltransferase、ORF10の産物がhalogenaseであると仮定されていた役割が確認された。この1つのhalogenaseがBhtとDpgの両方にCl原子を導入すると考えられている。 ACC O87676 NITE Balhi_00140 PmId PMID 11880037: Glycopeptide biosynthesis in Amycolatopsis medite
- oxyC (Teicp_00240, AJ632270 52514-53746, +): putative cytochrome P450. 4th cross-linking AB ring; 3.3 modification reduction
  note: ORF9*
  PMID 15113000: Biosynthetic gene cluster of the glycopeptide antibiotic teicoplanin: characterization of two glycosyltransferases and the key acyltransferase. (Chem Biol. , 2004) Curator's comment: DSM 43866株teicoplanin生合成gene clusterの同定論文。 tei orf9*: P450 monooxygenase 遺伝子破壊実験がなされているbalhimycin生合成genesとの配列比較から、Orfs 5*, 7*, 9* はそれぞれ OxyA, OxyB, OxyC に関連があり、残基2-4, 4-6, 5-7間の架橋を担うと提唱している。 Related Reference ACC Q70AY6 NITE Teicp2_00310 PmId PMID 11386360: Teicoplanin biosynthesis genes in Actinoplanes teichomyceticus. (Antonie Van Leeuwenhoek. , 2000) PMID 14702401: Organization of the teicoplanin gene cluster in Actinoplanes teichomyceticus. (Microbiology. , 2004) PMID 25686610: X-domain of peptide synthetases recruits oxygenases crucial for glycopeptide biosynthesis. (Nature. , 2015) PMID 27213615: Regulation of the P450 Oxygenation Cascade Involved in Glycopeptide Antibiotic Biosynthesis. (J Am Chem Soc. , 2016) Curator's comment: DoBISCUIT上ではN末位置変更の結果、DSM 43866株でのtei orf9*とAA配列完全一致。 --- [PMID: 11386360, 14702401] ATCC 31121株teicoplanin生合成gene clusterの同定論文。 tcp ORF22: OxyC, cross-linking aa 5-7 balhimycin生合成cluster gene(OxyC)と高い相同性があることから、AA5-7間の架橋形成が割り当てられている。 --- [PMID: 25686610](2015) SUPPLEMENTARY INFORMATION内のリストでATCC 31121株由来UniProt entryの記載があるが、同グループの他論文(PMID: 20974107, 25358800, 25586301)ではDSM43866株を使用してATCC 31121株由来のgene nameを採用している混乱があるため、同様の可能性あり。 X-domainの結晶構造解析や相互作用の実験から、X-domainがcytochrome P450(oxy genesでコードされる)による架橋形成に関与することがわかった。OxyA-CはX-domainと相互作用するが、OxyEはしない
- Teicp_00250 (AJ632270 53863-55089, +): glycosyltransferase UDP-N-acetyl-glucosamine transferase. Hpg4 N-acyl-glucosamine moiety; 2.3 modification addition of sugar moiety
  note: ORF10*
  PMID 15113000: Biosynthetic gene cluster of the glycopeptide antibiotic teicoplanin: characterization of two glycosyltransferases and the key acyltransferase. (Chem Biol. , 2004) PMID 17009278: Identification of a deacetylase involved in the maturation of teicoplanin. (Chembiochem. , 2006) PMID 27285718: Characterization of the Post-Assembly Line Tailoring Processes in Teicoplanin Biosynthesis. (ACS Chem Biol. , 2016) Curator's comment: [PMID: 15113000](2004) DSM 43866株teicoplanin生合成gene clusterの同定論文。 tei orf10*: Glycosyltransferase putative glycosyltransferases Orf1 and Orf10*を異種性発現、精製し、teicoplanin (pseudo)aglyconeとのインキュベーション産物をLC-MSで解析した。Orf10*は、teicoplanin aglyconeの4-hydroxyphenylglycine-4 (4Hpg)に、UDP-(N-acetyl)-glucosamineを移すglycosyltransferaseである。vancomycin aglycone、GDP-mannoseを基質として使用することはできない。 --- [PMID: 17009278](2006) teicoplaninのN-acyl-glucosamine部分は、Orf10*によりaglyconeへUDP-N-acetyl-glucosamineが付加され、その後Orf2*による脱アセチル化を経て形成される。 Orf10*の天然基質がUDP-N-acetyl-glucosamineであることを確認している。 --- [PMID: 27285718](2016) tei10*, tei3*, tei11*, tei13*, tei30*を不活化したmutantを作製し、その結果から組立てライン後の仕立て過程の反応の順番を提唱している。 Related Reference ACC Q6ZZI3 NITE Teicp2_00320 PmId PMID 11386360: Teicoplanin biosynthesis genes in Actinoplanes teichomyceticus. (Antonie Van Leeuwenhoek. , 2000) PMID 14702401: Organization of the teicoplanin gene cluster in Actinoplanes teichomyceticus. (Microbiology. , 2004) PMID 17661468: Kinetic analysis of teicoplanin glycosyltransferases and acyltransferase reveal ordered tai
- Teicp_00260 (AJ632270 55229-56206, +): N-acyltransferase. N-acyl-glucosamine moiety; 3.4 other modification; EC 2.3.1.-
  note: ORF11*
  PMID 15113000: Biosynthetic gene cluster of the glycopeptide antibiotic teicoplanin: characterization of two glycosyltransferases and the key acyltransferase. (Chem Biol. , 2004) PMID 25095906: Multiple complexes of long aliphatic N-acyltransferases lead to synthesis of 2,6-diacylated/2-acyl-substituted glycopeptide antibiotics, effectively killing vancomycin-resistant enterococcus. (J Am Chem Soc. , 2014) PMID 27285718: Characterization of the Post-Assembly Line Tailoring Processes in Teicoplanin Biosynthesis. (ACS Chem Biol. , 2016) Curator's comment: [PMID: 15113000](2004) DSM 43866株teicoplanin生合成gene clusterの同定論文。 tei orf11*: Acyltransferase Orf11*をE. coliで発現、精製し、in vitroでのアッセイに使用している。 Orf11*, glycosyltransferase Orf10*, teicoplanin aglycone, UDP-glucosamine, butyryl-CoA/octanoyl-CoAとのインキュベーションで得られるピークの解析から、Orf11*はglucosaminoyl-4Hpg pseudoaglyconeに各アシル基を移すN-acyltransferaseであると明らかになった。 また、Orf11*によるN-アシル化はaglyconeに付加されていない遊離した状態の糖でも可能で、octanoyl-CoAとUDP-glucosamineからUDP-N-octanoyl-glucosamineが得られた。 --- [PMID: 25095906](2014) N-acyltransferase Orf11*/Dbv8の複合体結晶構造解析。 --- [PMID: 27285718](2016) tei10*, tei3*, tei11*, tei13*, tei30*を不活化したmutantを作製し、その結果から組立てライン後の仕立て過程の反応の順番を提唱している。 Related Reference ACC Q70AY4 NITE Teicp2_00330 PmId PMID 14702401: Organization of the teicoplanin gene cluster in Actinoplanes teichomyceticus. (Microbiology. , 2004) PMID 15664522: Tailoring of glycopeptide scaffolds by the acyltransferases from the teicoplanin and A-40,926 biosynthetic operons. (Ch
- Teicp_00270 (AJ632270 56350-57942, +): putative hydroxylase. Bht; 3.1 modification hydroxylation
  note: ORF12*
  PMID 15113000: Biosynthetic gene cluster of the glycopeptide antibiotic teicoplanin: characterization of two glycosyltransferases and the key acyltransferase. (Chem Biol. , 2004) Curator's comment: DSM 43866株teicoplanin生合成gene clusterの同定論文。 tei orf12*: beta-hydroxylase Orf12*はnonhaem iron dioxygenasesの典型的なmotifsを含み、dbv and sta clustersにhomologを持つ。A40926生合成で提唱されているように、TyrのC3 positionをhydroxylateするかもしれない。配列解析のみ。 Related Reference ACC Q6ZZI1 NITE Teicp2_00340 PmId PMID 14702401: Organization of the teicoplanin gene cluster in Actinoplanes teichomyceticus. (Microbiology. , 2004) Curator's comment: DSM 43866株でのtei orf12*とAA配列完全一致。 UniProt同一entry. --- ATCC 31121株teicoplanin生合成gene clusterの同定論文。 tcp ORF25: beta-Hydroxylase teicoplaninのheptapeptide骨格のposition 6にはbeta-hydroxytyrosine (Bht)が含まれる。Bhtの合成はおそらくtcp ORF25の産物であるputative non-haem iron dioxygenaseと関与する。このORFのhomologuesはdbv and sta clustersにはあるが、bal and cep clustersにはないので、グリコペプチドでもteicoplanin-typeとvancomycin-typeではBhtの合成ルートが異なると考えられる。配列解析のみ。 ACC Q7WZ63 NITE A4092_00340 PmId PMID 16499611: A derivative of the glycopeptide A40926 produced by inactivation of the beta-hydroxylase gene in Nonomuraea sp. ATCC39727. (FEMS Microbiol Lett. , 2006) Curator's comment: BLAST id86% Nonomuraea sp. ATCC 39727_dbv28 Putative beta-hydroxylase ORF28はputative hydroxylaseをコードする。ORF28のmutantはtyrosine部分でbeta-OH基を欠いているA40926のdesoxyderivativeを産生したので、ORF28がBht残基の形成に実際に関与することが実証された。また、このmutantに遊離Bhtを与えてもA40926産生は回復しないため、NRPS module 6の基質がBhtではなく遊離Tyrである可能
- Teicp_00280 (AJ632270 58171-59955, +): putative carboxylic acid--ACP ligase putative acyl-ACP synthetase. 5.1 general function
  note: ORF13*
  PMID 15113000: Biosynthetic gene cluster of the glycopeptide antibiotic teicoplanin: characterization of two glycosyltransferases and the key acyltransferase. (Chem Biol. , 2004) PMID 27285718: Characterization of the Post-Assembly Line Tailoring Processes in Teicoplanin Biosynthesis. (ACS Chem Biol. , 2016) Curator's comment: [PMID: 15113000](2004) DSM 43866株teicoplanin生合成gene clusterの同定論文。 tei orf13*: Acyl-CoA synthase orf13*は他の関連gene clusterに対応物がない。配列解析からorf13*はacyl-CoA synthaseをコードするようなので、ORF11*によるN-acylationのacyl donorとしてacyl-ACPよりもacyl-CoAが使用されるという考えが裏付けられる。 --- [PMID: 27285718](2016) acyl-CoA-synthetase Tei13* がなくても、Teicoplanin産生には困らない。 Related Reference ACC Q70AY2 NITE Teicp2_00350 PmId PMID 14702401: Organization of the teicoplanin gene cluster in Actinoplanes teichomyceticus. (Microbiology. , 2004) Curator's comment: DSM 43866株 tei orf13*との違いはN末の長さのみ。 --- ATCC 31121株teicoplanin生合成gene clusterの同定論文。 tcp ORF26: Acyl-CoA ligase ORF26はputative acyl-CoA ligaseをコードする。配列解析のみ。 ACC Q50E76 PmId Curator's comment: BLAST id45% Streptomyces filamentosus (Streptomyces roseosporus)_dptE Acyl-CoA ligase daptomycin生合成において脂質化に関与すると考えられているdptEとdptFのクローニング、異種性発現、精製したタンパクの生化学的特徴づけ。 DptEはATPを消費して中〜長鎖分枝脂肪酸を優先的に活性化してacyl-AMPとし、これをCoAではなく、他のACPより特異的にDptF(同族のACP)へ移すことが確認されている。 ACC D2IKP9 PmId Curator's comment: BLAST id43% Streptomyces sp. 88-682_rkA Palmitoyl-CoA synthetase protein phosphatase inhibitor RK-682生合成に関与するrk genesについての報告。 single-module PKS multienzyme RkCでの伸長の前にRkAがpalmitic acid
- Teicp_00290 (AJ632270 60326-61381, +): putative phospho-2-dehydro-3-deoxyheptonate aldolase putative 3-deoxy-D-arabino-heptulosonate 7-phosphate synthase putative DAHP synthase. Bht Hpg Dpg Tyr; 2.1 modification addition of extender units; EC 2.5.1.54
  note: ORF14*
  PMID 15113000: Biosynthetic gene cluster of the glycopeptide antibiotic teicoplanin: characterization of two glycosyltransferases and the key acyltransferase. (Chem Biol. , 2004) Curator's comment: DSM 43866株teicoplanin生合成gene clusterの同定論文。 tei orf14*: DAHPS/Chorismate mutase Orf14*は、7-phospho-2-dehydro-3-deoxy-D-arabinoheptulosonate synthetase (DAHPS) と chorismate mutaseの活性を持つdual-function enzymeのhomologである。 (S)-4-hydroxyphenylglycine (Hpg)合成における最初のステップはOrf14*の活動に関与し、その後にshikimate経路の酵素が続き、chorismateを産生する。Orf14*はchorismate → prephenateに変換する。配列解析のみ。 Related Reference ACC Q70AY1 NITE Teicp2_00360 PmId PMID 14702401: Organization of the teicoplanin gene cluster in Actinoplanes teichomyceticus. (Microbiology. , 2004) Curator's comment: BLAST id99% --- ATCC 31121株teicoplanin生合成gene clusterの同定論文。 tcp ORF27: Chorismate mutase ORF27はAroA typeのputative 3-deoxy-D-arabino-heptulosonate 7-phosphate synthaseをコードするが、cep clusterでコードされるものとは関係がない。配列解析のみ。 ACC Q9WYH8 PmId Curator's comment: BLAST id55% Thermotoga maritima_aroF Phospho-2-dehydro-3-deoxyheptonate aldolase (EC:2.5.1.54) クローニングと大腸菌での過剰発現株の作製をし、諸性質決定を行っている。シキミ酸経路の最初のステップを担う。
- Teicp_00300 (AJ632270 62148-63137, +): putative transcriptional activator. 4.1 transcriptional regulator
- Teicp_00310 (AJ632270 63801-66257, +): putative LuxR family transcriptional activator. 4.1 transcriptional regulator
  note: ORF16*
  PMID 15113000: Biosynthetic gene cluster of the glycopeptide antibiotic teicoplanin: characterization of two glycosyltransferases and the key acyltransferase. (Chem Biol. , 2004) Curator's comment: DSM 43866株teicoplanin生合成gene clusterの同定論文。 tei orf16*: LuxR regulatory protein 配列解析のみ。 Related Reference ACC Q70AX9 NITE Teicp2_00380 PmId PMID 14702401: Organization of the teicoplanin gene cluster in Actinoplanes teichomyceticus. (Microbiology. , 2004) PMID 22806031: Manipulating the regulatory genes for teicoplanin production in Actinoplanes teichomyceticus. (World J Microbiol Biotechnol. , 2012) PMID 25104028: The pathway-specific regulatory genes, tei15* and tei16*, are the master switches of teicoplanin production in Actinoplanes teichomyceticus. (Appl Microbiol Biotechnol. , 2014) Curator's comment: DoBISCUIT上ではN末位置変更の結果、DSM 43866株でのtei orf16*とAA配列完全一致。 --- [PMID: 14702401](2004) ATCC 31121株teicoplanin生合成gene clusterの同定論文。 tcp ORF29: Regulator ORF29はLuxR familyのpositive regulatorを特定する。 配列解析のみ。 --- [PMID: 22806031](2012) A. teichomyceticus NRRL-B16726株における発現ベクターの検討。 regulatory genes tcp28 または tcp29の過剰発現でteicoplanin産生が増えた。 --- [PMID: 25104028](2014) PMID: 22806031と同じグループの報告。 NRRL-B16726(ATCC 31121)株を使用。 tei15*(tcp28) または tei16*(tcp29)の不活化株は、どちらもteicoplaninとその中間体の産生が完全になくなる。よってtei15* and tei16*はteicoplanin産生の開始に必須である。 Tei15*は、teiA, tei2*, tei16*, tei17*, tei27*, tei31* のpromoter領域に結合するが、tei14* と tei15* のpromoter領域ではしなかった。Tei16*でも同様に調査されたが、結合は見られなかった。 異種性promoter aac(3)IVの調節下にte
- dpgA (Teicp_00320, AJ632270 66438-67559, +): polyketide synthase. type III PKS Dpg; 1.1 PKS
  note: ORF17*
  modules and substrates: B1
  domain order (lower case is inactive): CHS
  PMID 15113000: Biosynthetic gene cluster of the glycopeptide antibiotic teicoplanin: characterization of two glycosyltransferases and the key acyltransferase. (Chem Biol. , 2004) Curator's comment: DSM 43866株teicoplanin生合成gene clusterの同定論文。 tei orf17*: DpgA 配列解析のみ。DpgA-DとHpgTは3,5-dihydroxyphenylglycine (Dpg)の合成に関与する。 Related Reference ACC Q6ZZH6 NITE Teicp2_00390 PmId PMID 14702401: Organization of the teicoplanin gene cluster in Actinoplanes teichomyceticus. (Microbiology. , 2004) Curator's comment: DSM 43866株でのtei orf17*とAA配列完全一致。 UniProt同一entry. --- ATCC 31121株teicoplanin生合成gene clusterの同定論文。 tcp ORF30: DpgA 配列解析のみ。ORFs 30-33はDpgA-Dをコードし、dihydroxyphenylglycine (DPG) 合成に要求される。 ACC Q939X3 NITE Balhi_00320 PmId PMID 11495926: A polyketide synthase in glycopeptide biosynthesis: the biosynthesis of the non-proteinogenic amino acid (S)-3,5-dihydroxyphenylglycine. (J Biol Chem. , 2001) Curator's comment: BLAST id77% Amycolatopsis balhimycina_dpgA Dihydroxyphenylacetic acid synthase balhimycinのaglycone構成アミノ酸(S)-3,5-dihydroxyphenylglycine(Dpg)の生合成についての報告。 Dpg生合成のためのPKSとしてdpgAを同定。dpgA mutant株はbalhimycin産生を廃止するが、3,5-dihydroxyphenylacetic acidの補充によって回復する。 DpgAを異種性発現したS. lividans株は、新たに3,5-dihydroxyphenylacetic acidを産生。 DpgA発現S. lividansの培養抽出液と放射性基質を用いて活性を測定。基質としてmalonyl-CoAのみを使用し、単独で3,5-dihydroxyphenylacetic acidを合成することが実証された。 dpgAは3つの下流遺伝子(dpgB-D)とオペロン様構造を形成する。4つの遺伝子すべての異種性同時発現は、S. lividansでの3,5-dihydroxyphenylglyoxylic acidの蓄積を導いた。 ACC O52795 NITE Chlor_00280 PmId PMID 11752437: Glyc